SynGO synapse annotation of Nrxn3
Organism: Mus musculus
Type: Gene Ontology causal activity model
Rationale: Studying excitatory hippocampal synapses, Fig. 2 shows that mEPSC amplitude is reduced upon neurexin-3ab deletion in neurons cultured from the hippocampus. Using cultured KO neurons, Fig. 3 shows that presynaptic neurexin-3ab deletion caused a selective trans-synaptic downregulation of postsynaptic AMPA-type glutamate receptors. Fig. 5 supports that presynaptic deletion of neurexin-3ab in vivo at CA1-subiculum synapses impairs postsynaptic AMPAR-mediated responses. No change in presynaptic release was observed.. Experimental description: Conditional KO mice were studied
Gene products: Nrxn3

Annotated activities:
1. activity of Nrxn3 [PMID 26030848]
   part of: trans-synaptic signaling (occurs in glutamatergic synapse (part of hippocampal formation)) [PMID 26030848]